Pathway: glycine biosynthesis
Organism: Caulobacter sp. (strain K31)

Class: Amino-acid biosynthesis

Sub-pathway: glycine from L-serine
Step 1 of 1: Serine hydroxymethyltransferase, gene glyA (Caul_3047), UniProt B0T1I5, EC 2.1.2.1
  (6R)-5,10-methylene-5,6,7,8-tetrahydrofolate + glycine + H2O = (6S)-5,6,7,8-tetrahydrofolate + L-serine [RHEA:15481]
  Cofactors: pyridoxal 5'-phosphate
  Location: Cytoplasm
  Evidence for the pathway: by sequence model
